hexabromocyclododecane
Homo sapiens, Comparative Toxicogenomics Database, MeSH C089796

Hexabromocyclododecane results in increased phosphorylation of protein:
- CDKN1B, CHEK1, CHEK2, H2AX, JUN, PTK2, RPS6KB1, STAT2, STAT3, STAT6, TP53 (PMID 32466334)
- MAPK1, MAPK3 (PMID 25341744)
- AKT1 (PMID 24960055)
- EGFR (PMID 26718265)

Hexabromocyclododecane results in increased expression of mRNA:
- AHR, CYP2B6, HIF1A (PMID 36572169)
- BAX, CASP3, CYCS (PMID 31200309)
- CCND1, CDK4 (PMID 22179484)
- IL1B, IL6 (PMID 39285786)
- CDK2 (PMID 22552626)
- CYP19A1 (PMID 25765474)
- HRAS (PMID 19027819)
- TFF1 (PMID 21457653)

Hexabromocyclododecane results in decreased expression of mRNA:
- CYP3A4, NR1I2, NR1I3, SLCO1B1, UGT1A1 (PMID 36572169)
- CDKN2A, ESR1, ESR2, RB1 (PMID 19027819)
- BCL2, XIAP (PMID 31200309)
- CDKN1B (PMID 26804032)

Hexabromocyclododecane results in increased expression of protein:
- CXCL8, EGF, ICAM1, IL6 (PMID 26718265)
- CASP3, CASP9, CYCS (PMID 31200309)
- MDM4, MTOR, TP53 (PMID 24960055)
- CCNE1 (PMID 26804032)

Hexabromocyclododecane results in decreased expression of protein:
- CHUK, MDM4, MTOR, TP53 (PMID 24960055)
- BAX, CDKN1A (PMID 26804032)
- BCL2 (PMID 31200309)
- CASP3 (PMID 25341744)
- NCAM1 (PMID 19938002)

Hexabromocyclododecane results in increased activity of protein:
- CASP3, CASP7 (PMID 22485137)
- NR1I3 (PMID 28927721)

Hexabromocyclododecane results in increased secretion of protein:
- IFNG (PMID 26302867)
- IL1B (PMID 27297965)

Hexabromocyclododecane affects the expression of mRNA:
- MYCNOS (PMID 19027819)
- PPARA (PMID 36572169)

Hexabromocyclododecane results in decreased phosphorylation of protein:
- AKT1 (PMID 24960055)

Hexabromocyclododecane results in increased secretion of protein modified form:
- APP (PMID 22485137)

Hexabromocyclododecane results in increased cleavage of protein:
- CASP3 (PMID 37880562)

Hexabromocyclododecane results in increased expression of protein modified form:
- H2AX (PMID 31200309)

Hexabromocyclododecane results in increased methylation of gene:
- TIMP3 (PMID 32466334)

Interactions in context:
- hexabromocyclododecane binds to and results in decreased activity of AR protein (PMID 23398518)
- [hexabromocyclododecane co-treated with Resveratrol] results in decreased expression of CCND1 mRNA (PMID 22552626)
- [hexabromocyclododecane co-treated with Resveratrol] results in decreased expression of CDK2 mRNA (PMID 22552626)
- [hexabromocyclododecane co-treated with CGB3 protein] results in decreased expression of CYP11A1 mRNA (PMID 23347875)
- [hexabromocyclododecane co-treated with CGB3 protein] results in decreased expression of STAR mRNA (PMID 23347875)
- hexabromocyclododecane inhibits the reaction [Colforsin promotes the reaction [CGB3 protein results in increased abundance of Cyclic AMP]] (PMID 23347875)
- hexabromocyclododecane results in increased phosphorylation of and results in increased expression of CHUK protein (PMID 24960055)
- 2-(2-amino-3-methoxyphenyl)-4H-1-benzopyran-4-one inhibits the reaction [hexabromocyclododecane results in increased expression of CXCL8 protein] (PMID 26718265)
- RTKI cpd inhibits the reaction [hexabromocyclododecane results in increased expression of CXCL8 protein] (PMID 26718265)
- SB 203580 inhibits the reaction [hexabromocyclododecane results in increased expression of CXCL8 protein] (PMID 26718265)
- [Tetrachlorodibenzodioxin co-treated with 3,4,5,3',4'-pentachlorobiphenyl co-treated with 2,4,5,2',4',5'-hexachlorobiphenyl co-treated with perfluorooctane sulfonic acid co-treated with hexabromocyclododecane co-treated with 2,2',4,4'-tetrabromodiphenyl ether co-treated with tributyltin co-treated with methylmercuric chloride] results in increased expression of CYP11B1 mRNA (PMID 25765474)
- [Tetrachlorodibenzodioxin co-treated with 3,4,5,3',4'-pentachlorobiphenyl co-treated with 2,4,5,2',4',5'-hexachlorobiphenyl co-treated with perfluorooctane sulfonic acid co-treated with hexabromocyclododecane co-treated with 2,2',4,4'-tetrabromodiphenyl ether co-treated with tributyltin co-treated with methylmercuric chloride] results in increased expression of CYP11B2 mRNA (PMID 25765474)
- [Tetrachlorodibenzodioxin co-treated with 3,4,5,3',4'-pentachlorobiphenyl co-treated with 2,4,5,2',4',5'-hexachlorobiphenyl co-treated with perfluorooctane sulfonic acid co-treated with hexabromocyclododecane co-treated with 2,2',4,4'-tetrabromodiphenyl ether co-treated with tributyltin co-treated with methylmercuric chloride] results in increased expression of CYP19A1 mRNA (PMID 25765474)
- [Tetrachlorodibenzodioxin co-treated with 3,4,5,3',4'-pentachlorobiphenyl co-treated with 2,4,5,2',4',5'-hexachlorobiphenyl co-treated with perfluorooctane sulfonic acid co-treated with hexabromocyclododecane co-treated with 2,2',4,4'-tetrabromodiphenyl ether co-treated with tributyltin co-treated with methylmercuric chloride] results in increased expression of CYP1A1 mRNA (PMID 25765474)
- 2-(2-amino-3-methoxyphenyl)-4H-1-benzopyran-4-one inhibits the reaction [hexabromocyclododecane results in increased secretion of IFNG protein] (PMID 26302867)
- 4-(4-fluorophenyl)-2-(4-hydroxyphenyl)-5-(4-pyridyl)imidazole promotes the reaction [hexabromocyclododecane results in increased secretion of IFNG protein] (PMID 26302867)
- BAY 11-7085 inhibits the reaction [hexabromocyclododecane results in increased secretion of IFNG protein] (PMID 26302867)
- 2-(2-amino-3-methoxyphenyl)-4H-1-benzopyran-4-one affects the reaction [hexabromocyclododecane results in increased secretion of IL1B protein] (PMID 27297965)
- 2-(2-amino-3-methoxyphenyl)-4H-1-benzopyran-4-one inhibits the reaction [hexabromocyclododecane results in increased expression of and results in increased secretion of IL1B protein] (PMID 39285786)
- 4-(2,3-dihydro-1,4-benzodioxin-6-yl)-2,4-dihydro-5-((5-nitro-2-thiazolyl)thio)-3H-1,2,4-triazol-3-one affects the reaction [hexabromocyclododecane results in increased secretion of IL1B protein] (PMID 27297965)
- 4-(4-fluorophenyl)-2-(4-hydroxyphenyl)-5-(4-pyridyl)imidazole affects the reaction [hexabromocyclododecane results in increased secretion of IL1B protein] (PMID 27297965)
- 4-(4-fluorophenyl)-2-(4-hydroxyphenyl)-5-(4-pyridyl)imidazole inhibits the reaction [hexabromocyclododecane results in increased expression of and results in increased secretion of IL1B protein] (PMID 39285786)
- BAY 11-7085 affects the reaction [hexabromocyclododecane results in increased secretion of IL1B protein] (PMID 27297965)
- hexabromocyclododecane results in increased expression of and results in increased secretion of IL1B protein (PMID 39285786)
- N-acetyl-tyrosyl-valyl-alanyl-aspartyl chloromethyl ketone affects the reaction [hexabromocyclododecane results in increased secretion of IL1B protein] (PMID 27297965)
- 2-(2-amino-3-methoxyphenyl)-4H-1-benzopyran-4-one inhibits the reaction [hexabromocyclododecane results in increased expression of and results in increased secretion of IL6 protein] (PMID 39285786)
- 2-(2-amino-3-methoxyphenyl)-4H-1-benzopyran-4-one inhibits the reaction [hexabromocyclododecane results in increased expression of IL6 protein] (PMID 26718265)
- 4-(4-fluorophenyl)-2-(4-hydroxyphenyl)-5-(4-pyridyl)imidazole inhibits the reaction [hexabromocyclododecane results in increased expression of and results in increased secretion of IL6 protein] (PMID 39285786)
- hexabromocyclododecane results in increased expression of and results in increased secretion of IL6 protein (PMID 39285786)
- RTKI cpd inhibits the reaction [hexabromocyclododecane results in increased expression of IL6 protein] (PMID 26718265)
- SB 203580 inhibits the reaction [hexabromocyclododecane results in increased expression of IL6 protein] (PMID 26718265)
- hexabromocyclododecane affects the localization of and results in increased activity of JUN protein (PMID 26718265)
- [Tetrachlorodibenzodioxin co-treated with 3,4,5,3',4'-pentachlorobiphenyl co-treated with 2,4,5,2',4',5'-hexachlorobiphenyl co-treated with perfluorooctane sulfonic acid co-treated with hexabromocyclododecane co-treated with 2,2',4,4'-tetrabromodiphenyl ether co-treated with tributyltin co-treated with methylmercuric chloride] results in increased expression of MC2R mRNA (PMID 25765474)
- hexabromocyclododecane affects the localization of and results in increased activity of NFKB1 protein (PMID 26718265)
- [hexabromocyclododecane analog co-treated with hexabromocyclododecane analog co-treated with hexabromocyclododecane analog] results in increased activity of NR1I2 protein (PMID 25680588)
- hexabromocyclododecane binds to and results in decreased activity of PGR protein (PMID 23398518)
- hexabromocyclododecane affects the localization of and results in increased activity of RELA protein (PMID 26718265)
- Fulvestrant inhibits the reaction [hexabromocyclododecane results in increased expression of TFF1 mRNA] (PMID 21457653)
- hexabromocyclododecane binds to and results in increased activity of THRA protein (PMID 15585367)

Effects on cell and tissue processes:
- hexabromocyclododecane results in decreased actin filament organization, in Neural Stem Cells, Cell Line, Tumor (PMID 31200309)
- hexabromocyclododecane results in increased alkaline phosphatase activity, in Bone Marrow, Mesenchymal Stem Cells (PMID 28011154)
- Grape Seed Extract inhibits the reaction [hexabromocyclododecane results in increased apoptotic process], in Hep G2 Cells (PMID 24291159)
- hexabromocyclododecane results in increased apoptotic process, in Hep G2 Cells (PMID 24291159)
- hexabromocyclododecane results in increased ATP metabolic process, in Neural Stem Cells, Cell Line, Tumor (PMID 31200309)
- [hexabromocyclododecane results in increased ATP metabolic process] which results in decreased abundance of Adenosine Triphosphate, in Neural Stem Cells, Cell Line, Tumor (PMID 31200309)
- hexabromocyclododecane results in increased cell chemotaxis, in Breast, Epithelial Cells, Cell Line, Transformed (PMID 32466334)
- hexabromocyclododecane results in increased cell death, in Brain, Cell Line, Tumor (PMID 26073293)
- 2-(4-morpholinyl)-8-phenyl-4H-1-benzopyran-4-one inhibits the reaction [hexabromocyclododecane inhibits the reaction [Cisplatin results in decreased cell population proliferation]], in Hep G2 Cells (PMID 24960055)
- 2-(4-morpholinyl)-8-phenyl-4H-1-benzopyran-4-one inhibits the reaction [hexabromocyclododecane inhibits the reaction [Cisplatin results in decreased cell population proliferation]], in Hepatocytes, Cell Line, Tumor (PMID 24960055)
- 2-(4-morpholinyl)-8-phenyl-4H-1-benzopyran-4-one promotes the reaction [hexabromocyclododecane inhibits the reaction [Cisplatin results in decreased cell population proliferation]], in Hepatocytes, Cell Line, Tumor (PMID 24960055)
- Grape Seed Extract inhibits the reaction [hexabromocyclododecane results in decreased cell population proliferation], in Hep G2 Cells (PMID 24291159)
- hexabromocyclododecane inhibits the reaction [Cisplatin results in decreased cell population proliferation], in Hep G2 Cells (PMID 24960055)
- hexabromocyclododecane inhibits the reaction [Cisplatin results in decreased cell population proliferation], in Hepatocytes, Cell Line, Tumor (PMID 24960055)
- hexabromocyclododecane results in decreased cell population proliferation, in Brain, Cell Line, Tumor (PMID 24189551, 26073293)
- hexabromocyclododecane results in decreased cell population proliferation, in Hep G2 Cells (PMID 24291159)
- hexabromocyclododecane results in decreased cell-substrate adhesion, in MCF-7 Cells (PMID 32466334)
- 2-(4-morpholinyl)-8-phenyl-4H-1-benzopyran-4-one inhibits the reaction [hexabromocyclododecane inhibits the reaction [Cisplatin results in increased cellular response to DNA damage stimulus]], in Hep G2 Cells (PMID 24960055)
- 2-(4-morpholinyl)-8-phenyl-4H-1-benzopyran-4-one inhibits the reaction [hexabromocyclododecane inhibits the reaction [Cisplatin results in increased cellular response to DNA damage stimulus]], in Hepatocytes, Cell Line, Tumor (PMID 24960055)
- 2-(4-morpholinyl)-8-phenyl-4H-1-benzopyran-4-one promotes the reaction [hexabromocyclododecane inhibits the reaction [Cisplatin results in increased cellular response to DNA damage stimulus]], in Hepatocytes, Cell Line, Tumor (PMID 24960055)
- hexabromocyclododecane inhibits the reaction [Cisplatin results in increased cellular response to DNA damage stimulus], in Hep G2 Cells (PMID 24960055)
- hexabromocyclododecane inhibits the reaction [Cisplatin results in increased cellular response to DNA damage stimulus], in Hepatocytes, Cell Line, Tumor (PMID 24960055)
- hexabromocyclododecane affects hormone metabolic process, in Serum (PMID 23333513)
- [Doxorubicin co-treated with hexabromocyclododecane] affects mitotic cell cycle process, in Breast, Epithelial Cells, Cell Line, Transformed (PMID 32466334)
- [Doxorubicin co-treated with hexabromocyclododecane] affects mitotic cell cycle process, in MCF-7 Cells (PMID 32466334)
- hexabromocyclododecane affects mitotic cell cycle process, in Breast, Epithelial Cells, Cell Line, Transformed (PMID 32466334)
- hexabromocyclododecane affects mitotic cell cycle process, in MCF-7 Cells (PMID 32466334)
- hexabromocyclododecane results in decreased natural killer cell mediated cytotoxicity directed against tumor cell target, in Killer Cells, Natural (PMID 19938002)
- 1,2-bis(2-aminophenoxy)ethane N,N,N',N'-tetraacetic acid acetoxymethyl ester inhibits the reaction [hexabromocyclododecane results in increased negative regulation of cell population proliferation], in Neural Stem Cells, Cell Line, Tumor (PMID 31200309)
- Acetylcysteine inhibits the reaction [hexabromocyclododecane results in increased negative regulation of cell population proliferation], in Neural Stem Cells, Cell Line, Tumor (PMID 31200309)
- hexabromocyclododecane results in increased negative regulation of cell population proliferation, in Neural Stem Cells, Cell Line, Tumor (PMID 31200309)
- hexabromocyclododecane results in increased negative regulation of cell population proliferation, in Kidney, Cell Line, HCT116 Cells (PMID 37880562)
- hexabromocyclododecane results in increased negative regulation of stress fiber assembly, in Neural Stem Cells, Cell Line, Tumor (PMID 31200309)
- hexabromocyclododecane results in increased positive regulation of apoptotic process, in Neural Stem Cells, Cell Line, Tumor (PMID 31200309)
- hexabromocyclododecane results in increased positive regulation of cell death, in Lung, Epithelial Cells, Cell Line (PMID 26718265)
- hexabromocyclododecane results in increased positive regulation of cell migration, in Prostate, Cell Line, Tumor (PMID 26804032)
- bicalutamide inhibits the reaction [hexabromocyclododecane results in increased positive regulation of cell population proliferation], in Prostate, Cell Line, Tumor (PMID 26804032)
- hexabromocyclododecane inhibits the reaction [Estradiol results in increased positive regulation of cell population proliferation], in MCF-7 Cells (PMID 26979758)
- hexabromocyclododecane results in increased positive regulation of cell population proliferation, in MCF-7 Cells (PMID 26979758)
- hexabromocyclododecane results in increased positive regulation of cell population proliferation, in Prostate, Cell Line, Tumor (PMID 26804032)
- hexabromocyclododecane results in increased positive regulation of cytolysis, in Neural Stem Cells, Cell Line, Tumor (PMID 31200309)
- hexabromocyclododecane results in increased positive regulation of cytosolic calcium ion concentration, in Neural Stem Cells, Cell Line, Tumor (PMID 31200309)
- hexabromocyclododecane inhibits the reaction [Estradiol results in increased positive regulation of intracellular estrogen receptor signaling pathway], in MCF-7 Cells (PMID 26979758)
- hexabromocyclododecane results in increased positive regulation of intracellular estrogen receptor signaling pathway, in MCF-7 Cells (PMID 26979758)
- hexabromocyclododecane results in increased positive regulation of reactive oxygen species biosynthetic process, in Neural Stem Cells, Cell Line, Tumor (PMID 31200309)
- hexabromocyclododecane results in increased positive regulation of superoxide anion generation, in Neural Stem Cells, Cell Line, Tumor, Mitochondria (PMID 31200309)
- Grape Seed Extract inhibits the reaction [hexabromocyclododecane results in increased reactive oxygen species metabolic process], in Hep G2 Cells (PMID 24291159)
- hexabromocyclododecane results in increased reactive oxygen species metabolic process, in Hep G2 Cells (PMID 24291159)
- Grape Seed Extract inhibits the reaction [hexabromocyclododecane affects regulation of cytosolic calcium ion concentration], in Hep G2 Cells (PMID 24291159)
- hexabromocyclododecane affects regulation of cytosolic calcium ion concentration, in Hep G2 Cells (PMID 24291159)
- Grape Seed Extract inhibits the reaction [hexabromocyclododecane affects regulation of mitochondrial membrane potential], in Hep G2 Cells (PMID 24291159)
- hexabromocyclododecane affects regulation of mitochondrial membrane potential, in Hep G2 Cells (PMID 24291159)
- hexabromocyclododecane results in increased release of cytochrome c from mitochondria, in Hep G2 Cells (PMID 24291159)
